Candidate Homo sapiens genes, from OCR of the figure and alias matching: TLR4, COPD, A2M, MYD88, CCR6, ARG1

Caption: The roles of GRP78 in inflammatory diseases. GRP78 exerts dual functions in inflammatory diseases. Exogenous supplementation or upregulation of csGRP78 can inhibit the TLR4/NF-κB and TLR4/MAPK signaling pathways, induce M2 macrophage polarization, and suppress the migration and pro-inflammatory functions of γδ T cells, ultimately effectively alleviating inflammation and promoting tissue damage repair. However, GRP78 can also play a pathogenic role: csGRP78 mediates the activation of α2M*/ACPA signals, triggers the TLR4/NF-κB and PERK/CHOP pathway and the release of pro-inflammatory factors, induces the infiltration and activation of immune cells, and simultaneously regulates the apoptotic pathway to exacerbate tissue damage
Paper: GRP78 in human diseases: From molecular chaperone to therapeutic target. Yang Li, et al. Theranostics. 2026;16(13). PMC13294974, F7
Pathway figure: Roles of GRP78 in inflammatory diseases
